# Muscapurpurin
KEGG compound C08563

## Properties
- Formula: C18H14N2O10
- Exact mass: 418.0648
- Mol weight: 418.31

## Classification
- Phytochemical compounds > Amino acid related compounds > Betalains > Others

## Cross-references
- CAS: 12624-19-0
- PubChem: 10756
- KNApSAcK: C00001602
- NIKKAJI: J2.766.286B
